Reaction: NADH (MNXM10) + 4-(trimethylamino)butanoate (MNXM738927) = 4-Trimethylammoniobutanal (MNXM487410) + NAD(+) (MNXM8) + H2O (WATER)
Not balanced or not checked.
Compounds:
- NADH (MNXM10; chebi:57945), C21H27N7O14P2, charge -2, SMILES NC(=O)C1=CN([C@@H]2O[C@H](COP(=O)([O-])OP(=O)([O-])OC[C@H]3O[C@@H](N4C=NC5=C4N=CN=C5N)[C@H](O)[C@@H]3O)[C@@H](O)[C@H]2O)C=CC1
- 4-(trimethylamino)butanoate (MNXM738927; chebi:16244), C7H15NO2, charge 0, SMILES C[N+](C)(C)CCCC(=O)[O-]
- 4-Trimethylammoniobutanal (MNXM487410; seedM:cpd29835)
- NAD(+) (MNXM8; chebi:57540), C21H26N7O14P2, charge -1, SMILES NC(=O)C1=CC=C[N+]([C@@H]2O[C@H](COP(=O)([O-])OP(=O)([O-])OC[C@H]3O[C@@H](N4C=NC5=C4N=CN=C5N)[C@H](O)[C@@H]3O)[C@@H](O)[C@H]2O)=C1
- H2O (WATER; mnx:WATER), H2O, charge 0, SMILES [H]O[H]

The same reaction in each source database:
- ModelSEED: H2O + NAD + 4-Trimethylammoniobutanal = NADH + H+ + gamma-butyrobetaine

Names: aldehyde dehydrogenase, mitochondrial (ALDH3); R_R03283_c; aldehyde dehydrogenase, (ALDH3); aldehyde dehydrogenase (NAD(+))
EC numbers: 1.2.1.3 (aldehyde dehydrogenase (NAD(+)))
Source identifiers: ModelSEED rxn31371
MetaNetX MNXR179762
